# colibactin biosynthesis peptidase
KEGG ortholog K26579
Symbol: clbP

Pathways
- Nonribosomal peptide structures (map01054)

Functional classification
- KEGG Orthology (KO) > Brite Hierarchies > Protein families: metabolism > Peptidases and inhibitors
- KEGG Orthology (KO) > Brite Hierarchies > Protein families: metabolism > Polyketide biosynthesis proteins
- Peptidases and inhibitors > Serine peptidases > Family S12: D-Ala-D-Ala carboxypeptidase B family
- Polyketide biosynthesis proteins > Polyketide tailoring proteins > Others

Cross-references
- COG: COG1680

References
- Nougayrede JP et al. Escherichia coli induces DNA double-strand breaks in eukaryotic cells. Science 313:848-51 (2006) doi:10.1126/science.1127059
- Tang JW et al. Biosynthesis and bioactivities of microbial genotoxin colibactins. Nat Prod Rep 39:991-1014 (2022) doi:10.1039/d1np00050k
